Reaction: H2O + Methylamine + Acceptor <-> NH3 + Formaldehyde + Reduced acceptor (SABIO-RK)
Pathways: Metabolic pathways; Methane metabolism; Microbial metabolism in diverse environments
KEGG Reaction: R00606
MetaNetX Reaction: MNXR132882

Paracoccus denitrificans: methylamine dehydrogenase (amicyanin) (EC 1.4.9.1).
  H2O + Acceptor + Methylamine => Reduced acceptor + Formaldehyde + NH3; rate law Michaelis-Menten; recombinant; pH 7.5, 30 °C; concentration(Acceptor) 0.0048 M, concentration(Acceptor) 0.00017 M, kcat 30 ± 2 s^-1, Km(Methylamine) 9e-06 ± 1e-06 M, concentration(unknown compound) 1.6e-08 M
Paracoccus denitrificans: methylamine dehydrogenase (amicyanin) (EC 1.4.9.1), mauA (P22619), mauB (P29894), mauA (P22619). Source: Steady-state kinetic analysis of the quinoprotein methylamine dehydrogenase from Paracoccus denitrificans (PMID 2775197).
  Methylamine + H2O + Acceptor => NH3 + Formaldehyde + Reduced acceptor; rate law Ping Pong; pH 7.5, 30 °C; Km(Methylamine) 2e-05 M, Vmax/Km(Methylamine) 12.83 l g^-1 s^-1, concentration(Methylamine) 0 to 0.0001 M, concentration(Acceptor) 0.005 M, concentration(unknown compound) 1.6e-08 M
  H2O + Acceptor + Methylamine => NH3 + Formaldehyde + Reduced acceptor
Paracoccus denitrificans: methylamine dehydrogenase (amicyanin) (EC 1.4.9.1), mauA (P22619), mauB (P29894), mauA (P22619). Source: Purification and properties of methylamine dehydrogenase from Paracoccus denitrificans (PMID 3558322).
  Acceptor + Methylamine + H2O => Formaldehyde + Reduced acceptor + NH3; rate law Michaelis-Menten; pH 7.5, 30 °C; concentration(Methylamine) 2.5e-06 to 3e-05 M, concentration(Acceptor) 0.00133 M, Vmax 0.0002817 mol s^-1 g^-1, Km(Methylamine) 1.25e-05 M, concentration(unknown compound) 0.0004 mg/ml
Paracoccus denitrificans: methylamine dehydrogenase (amicyanin) (EC 1.4.9.1), mauA (P22619), mauB (P29894), mauB (P29894). Source: Steady-state kinetic analysis of the quinoprotein methylamine dehydrogenase from Paracoccus denitrificans (PMID 2775197).
  H2O + Methylamine + Acceptor => Formaldehyde + Reduced acceptor + NH3; rate law Ping Pong; pH 7.5, 30 °C; Km(Methylamine) 1e-05 M, concentration(Acceptor) 7.7e-05 to 0.0016 M, concentration(unknown compound) 1.6e-08 M, Vmax 0.000255 mol s^-1 g^-1, Km(Acceptor) 0.0003 M, concentration(Methylamine) 7.5e-06 to 0.0001 M
Paracoccus denitrificans: methylamine dehydrogenase (amicyanin) (EC 1.4.9.1), mauA (P22619), mauB (P29894), mauB (P29894). Source: Purification and properties of methylamine dehydrogenase from Paracoccus denitrificans (PMID 3558322).
  H2O + Acceptor + Methylamine => Formaldehyde + Reduced acceptor + NH3; rate law Michaelis-Menten; pH 7.5, 30 °C; Km(Acceptor) 0.000156 M, concentration(unknown compound) 0.0004 mg/ml, concentration(Acceptor) 4e-05 to 0.001 M, Vmax 0.0002817 mol s^-1 g^-1, concentration(Methylamine) 0.00017 M
Paracoccus denitrificans: methylamine dehydrogenase (amicyanin) (EC 1.4.9.1), Q8VUS7, Q8VUT0, qhnDH (Q8VUS8), Q8VUS7. Source: Chemical and kinetic reaction mechanisms of quinohemoprotein amine dehydrogenase from Paracoccus denitrificans (PMID 12974623).
  Acceptor + Methylamine + H2O => Reduced acceptor + Formaldehyde + NH3; rate law Michaelis-Menten; pH 7.5, 30 °C; concentration(Methylamine) 0 to 0.0005 M, Kd(Methylamine) 0.0015 ± 6e-05 M, concentration(unknown compound) 1e-06 M, kcat 71.5 s^-1
  Methylamine + H2O + Acceptor => Formaldehyde + Reduced acceptor + NH3; rate law Michaelis-Menten; pH 7.5, 30 °C; Kd(Methylamine) 0.0015 ± 6e-05 M, kcat 13.5 ± 0.1 s^-1, concentration(unknown compound) 1e-06 M, concentration(Methylamine) 0 to 0.0005 M
Pseudomonas reinekei: methylamine dehydrogenase (amicyanin) (EC 1.4.9.1). Source: Purification and properties of an amine dehydrogenase from Pseudomonas AM1 and its role in growth on methylamine (PMID 4388687).
  H2O + Methylamine + Acceptor => NH3 + Formaldehyde + Reduced acceptor; rate law Michaelis-Menten; pH 7.5, 28 °C; Km(Methylamine) 5.2e-06 M, concentration(Acceptor) 0.00033 M, concentration(Methylamine) 0 to 0.00667 M
  Methylamine + H2O + Acceptor => Formaldehyde + NH3 + Reduced acceptor; cofactor 2,6-Dichloroindophenol; rate law Michaelis-Menten; pH 7.5, 28 °C; concentration(2,6-Dichloroindophenol) 4.9e-05 M, Km(Acceptor) 5.6e-05 M, Vmax 4.167e-05 mol s^-1 g^-1, concentration(Methylamine) 0.00667 M, concentration(Acceptor) 0 to 0.00033 M
  H2O + Methylamine + Acceptor => Reduced acceptor + Formaldehyde + NH3; cofactor Cytochrome c; rate law Michaelis-Menten; pH 7.5, 28 °C; Km(Acceptor) 6.3e-05 M, concentration(Methylamine) 0.00667 M, Vmax 6.25e-05 mol s^-1 g^-1, concentration(Acceptor) 0 to 0.00033 M
  H2O + Acceptor + Methylamine => NH3 + Formaldehyde + Reduced acceptor; cofactor Hexacyanoferrate(III); rate law Michaelis-Menten; pH 7.5, 28 °C; Km(Acceptor) 5.5e-05 M, concentration(Acceptor) 0 to 0.00033 M, Vmax 5.533e-05 mol s^-1 g^-1, concentration(Methylamine) 0.00667 M
  H2O + Methylamine + Acceptor => Formaldehyde + Reduced acceptor + NH3; cofactor O2; rate law Michaelis-Menten; pH 7.5, 30 °C; concentration(Methylamine) 0.00667 M, concentration(Acceptor) 0 to 0.002 M, Km(Acceptor) 0.000475 M, Vmax 4.767e-05 mol s^-1 g^-1
  Acceptor + Methylamine + H2O => Formaldehyde + Reduced acceptor + NH3; rate law Michaelis-Menten; pH 7.5, 28 °C; concentration(Methylamine) 0.00667 M, Km(Acceptor) 0.01 M, Vmax 2.067e-05 mol s^-1 g^-1
  Acceptor + Methylamine + H2O => Reduced acceptor + Formaldehyde + NH3; rate law Michaelis-Menten; pH 7.5, 28 °C; Km(Acceptor) 0.00077 M, concentration(Methylamine) 0.00667 M, Vmax 1.003e-05 mol s^-1 g^-1
  Acceptor + H2O + Methylamine => Reduced acceptor + Formaldehyde + NH3; rate law Michaelis-Menten; pH 7.5, 30 °C; concentration(Methylamine) 0.00667 M, Vmax 7.467e-06 mol s^-1 g^-1, Km(Acceptor) 0.185 M
  Methylamine + H2O + Acceptor => Reduced acceptor + Formaldehyde + NH3; inhibited by p-Chloromercuribenzoate; rate law Competitive inhibition; pH 7.5, 30 °C; Ki(p-Chloromercuribenzoate) 0.00045 M, Km(Methylamine) 3.37e-06 M, concentration(Acceptor) 3.33e-05 M, concentration(Methylamine) 0 to 6.67e-06 M
  H2O + Methylamine + Acceptor => NH3 + Formaldehyde + Reduced acceptor; inhibited by Isoniazid; rate law Uncompetitive inhibition; pH 7.5, 30 °C; Ki(Isoniazid) 1.17e-06 M, Km(Methylamine) 8.86e-06 M, concentration(Acceptor) 3.33e-05 M, concentration(Methylamine) 0 to 6.67e-06 M
  Methylamine + H2O + Acceptor => Reduced acceptor + Formaldehyde + NH3; inhibited by Semicarbazide; rate law Noncompetitive inhibition; pH 7.5, 30 °C; concentration(Acceptor) 3.33e-05 M, concentration(Methylamine) 0 to 6.67e-06 M, Km(Methylamine) 3.97e-06 M, Ki(Semicarbazide) 3.35e-06 M
  H2O + Acceptor + Methylamine => Formaldehyde + Reduced acceptor + NH3; inhibited by Quinacrine; rate law Competitive inhibition; pH 7.5, 30 °C; Ki(Quinacrine) 0.0121 M, Km(Acceptor) 3.98e-05 M, concentration(Acceptor) 0 to 3.33e-05 M, concentration(Methylamine) 0.00667 M
  Methylamine + Acceptor + H2O => Formaldehyde + NH3 + Reduced acceptor; inhibited by Cuprizone; rate law Noncompetitive inhibition; pH 7.5, 30 °C; Km(Methylamine) 4.53e-06 M, concentration(Acceptor) 3.33e-05 M, concentration(Methylamine) 0 to 6.67e-06 M, Ki(Cuprizone) 4.9e-07 M
  Acceptor + Methylamine + H2O => Reduced acceptor + Formaldehyde + NH3; inhibited by Cuprizone; rate law Noncompetitive inhibition; pH 7.5, 30 °C; Km(Acceptor) 3.86e-05 M, concentration(Methylamine) 0.00667 M, concentration(Acceptor) 0 to 3.33e-05 M, Ki(Cuprizone) 2e-07 M
  H2O + Methylamine + Acceptor => Reduced acceptor + Formaldehyde + NH3